Type: synthetic organic

Targets:
1. α2A-adrenoceptor [ADRA2A] (antagonist; pKi 8.1-9.4; human; PMID 7996470, 35224877)
2. α2B-adrenoceptor [ADRA2B] (antagonist; pKi 7.5-8.7; human; PMID 7996470, 35224877)
3. α2C-adrenoceptor [ADRA2C] (antagonist; pKi 8.1-8.8; human; PMID 7996470, 35224877)

Ligand: RX821002